# Versicolorin A <=> 6-Demethylsterigmatocystin
KEGG reaction R10481

Equation
Versicolorin A <=> 6-Demethylsterigmatocystin

Compounds
* 6-Demethylsterigmatocystin (C03683, C17H10O6)
* Versicolorin A (C20583, C18H10O7)

Substrate-product pairs
* 6-Demethylsterigmatocystin / Versicolorin A (RC03160)

Pathways
* Aflatoxin biosynthesis (map00254)
* Metabolic pathways (map01100)
* Biosynthesis of secondary metabolites (map01110)

Modules
* Aflatoxin biosynthesis, malonyl-CoA => aflatoxin B1 (M00937)

Orthologs
* sterigmatocystin biosynthesis cytochrome P450 monooxygenase (AFLN, STCS, K24438)
* NADPH-dependent reductase (AFLM, K24856)
* oxidoreductase AflX (AFLX, K24857)
* oxidoreductase AflY (AFLY, K24858)

Comment
* multi-step reaction
